Enzyme class EC 3.4.22.-: Hydrolases > Acting on peptide bonds (peptidases) > Cysteine endopeptidases

Members:

- EC 3.4.22.1: cathepsin B. Hydrolysis of proteins with broad specificity for peptide bonds. Preferentially cleaves -Arg-Arg-|-Xaa bonds in small molecule substrates (thus differing from cathepsin L). In addition to being an endopeptidase, shows peptidyl-dipeptidase activity, liberating C-terminal dipeptides
- EC 3.4.22.2: papain. Hydrolysis of proteins with broad specificity for peptide bonds, but preference for an amino acid bearing a large hydrophobic side chain at the P2 position. Does not accept Val in P1'
- EC 3.4.22.3: ficain. Specificity similar to that of papain
- EC 3.4.22.4: Transferred entry: 3.4.22.32 (stem bromelain) and 3.4.22.33 (fruit bromelain)
- EC 3.4.22.5: Transferred entry: 3.4.22.33 (fruit bromelain)
- EC 3.4.22.6: chymopapain. Specificity similar to that of papain
- EC 3.4.22.7: asclepain. Specificity similar to that of papain
- EC 3.4.22.8: clostripain. Preferential cleavage: Arg-|-Xaa, including Arg-|-Pro bond, but not Lys-|-Xaa
- EC 3.4.22.9: Transferred entry: 3.4.21.48 (cerevisin)
- EC 3.4.22.10: streptopain. Preferential cleavage with hydrophobic residues at P2, P1 and P1'
- EC 3.4.22.11: Transferred entry: 3.4.24.56 (insulysin)
- EC 3.4.22.12: Transferred entry: 3.4.19.9 (folate gamma-glutamyl hydrolase)
- EC 3.4.22.13: Deleted entry
- EC 3.4.22.14: actinidain. Specificity close to that of papain
- EC 3.4.22.15: cathepsin L. Specificity close to that of papain. As compared to cathepsin B, cathepsin L exhibits higher activity toward protein substrates, but has little activity on Z-Arg-Arg-NHMec, and no peptidyl-dipeptidase activity
- EC 3.4.22.16: cathepsin H. Hydrolysis of proteins, acting as an aminopeptidase (notably, cleaving Arg-|-Xaa bonds) as well as an endopeptidase
- EC 3.4.22.17: Transferred entry: 3.4.22.52 (calpain-1) and 3.4.22.53 (calpain-2)
- EC 3.4.22.18: Transferred entry: 3.4.21.26 (prolyl oligopeptidase)
- EC 3.4.22.19: Transferred entry: 3.4.24.15 (thimet oligopeptidase)
- EC 3.4.22.20: Deleted entry
- EC 3.4.22.21: Transferred entry: 3.4.25.1 (proteasome endopeptidase complex)
- EC 3.4.22.22: Transferred entry: 3.4.24.37 (saccharolysin)
- EC 3.4.22.23: Transferred entry: 3.4.21.61 (kexin)
- EC 3.4.22.24: cathepsin T. Interconversion of the three forms of EC 2.6.1.5
- EC 3.4.22.25: glycyl endopeptidase. Preferential cleavage: Gly-|-Xaa, in proteins and in small molecule substrates
- EC 3.4.22.26: cancer procoagulant. Specific cleavage of Arg-|-Ile bond in Factor X to form Factor Xa
- EC 3.4.22.27: cathepsin S. Similar to cathepsin L, but with much less activity on Z-Phe-Arg-|-NHMec, and more activity on the Z-Val-Val-Arg-|-Xaa compound
- EC 3.4.22.28: picornain 3C. Selective cleavage of Gln-|-Gly bond in the poliovirus polyprotein. In other picornavirus reactions Glu may be substituted for Gln, and Ser or Thr for Gly
- EC 3.4.22.29: picornain 2A. Selective cleavage of Tyr-|-Gly bond in the picornavirus polyprotein
- EC 3.4.22.30: caricain. Hydrolysis of proteins with broad specificity for peptide bonds, similar to those of papain and chymopapain
- EC 3.4.22.31: ananain. Hydrolysis of proteins with broad specificity for peptide bonds. Best reported small molecule substrate Bz-Phe-Val-Arg-|-NHMec, but broader specificity than fruit bromelain
- EC 3.4.22.32: stem bromelain. Broad specificity for cleavage of proteins, but strong preference for Z-Arg-Arg-|-NHMec among small molecule substrates
- EC 3.4.22.33: fruit bromelain. Hydrolysis of proteins with broad specificity for peptide bonds. Bz-Phe-Val-Arg-|-NHMec is a good synthetic substrate, but there is no action on Z-Arg-Arg-|-NHMec (cf. stem bromelain)
- EC 3.4.22.34: legumain. Hydrolysis of proteins and small molecule substrates at -Asn-|-Xaa- bonds
- EC 3.4.22.35: histolysain. Hydrolysis of proteins, including basement membrane collagen and azocasein. Preferential cleavage: Arg-Arg-|-Xaa in small molecule substrates including Z-Arg-Arg-|-NHMec
- EC 3.4.22.36: caspase-1. Strict requirement for an Asp residue at position P1 and has a preferred cleavage sequence of Tyr-Val-Ala-Asp-|-
- EC 3.4.22.37: gingipain R. Hydrolysis of proteins and small molecule substrates, with a preference for Arg in P1
- EC 3.4.22.38: cathepsin K. Broad proteolytic activity. With small-molecule substrates and inhibitors, the major determinant of specificity is P2, which is preferably Leu, Met > Phe, and not Arg
- EC 3.4.22.39: adenain. Cleaves proteins of the adenovirus and its host cell at two consensus sites: -Yaa-Xaa-Gly-Gly-|-Xaa- and -Yaa-Xaa-Gly-Xaa-|-Gly- (in which Yaa is Met, Ile or Leu, and Xaa is any amino acid)
- EC 3.4.22.40: bleomycin hydrolase. Inactivates bleomycin B2 (a cytotoxic glycometallopeptide) by hydrolysis of a carboxyamide bond of beta-aminoalanine, but also shows general aminopeptidase activity. The specificity varies somewhat with source, but amino acid arylamides of Met, Leu and Ala are preferred
- EC 3.4.22.41: cathepsin F. The recombinant enzyme cleaves synthetic substrates with Phe and Leu (better than Val) in P2, with high specificity constant (kcat/Km) comparable to that of cathepsin L
- EC 3.4.22.42: cathepsin O. The recombinant human enzyme hydrolyzes synthetic endopeptidase substrates including Z-Phe-Arg-NHMec and Z-Arg-Arg-NHMec
- EC 3.4.22.43: cathepsin V. The recombinant enzyme hydrolyzes proteins (serum albumin, collagen) and synthetic substrates (Z-Phe-Arg-NHMec > Z-Leu-Arg-NHMec > Z-Val-Arg-NHMec)
- EC 3.4.22.44: nuclear-inclusion-a endopeptidase. Hydrolyzes glutaminyl bonds, and activity is further restricted by preferences for the amino acids in P6 - P1' that vary with the species of potyvirus, e.g. Glu-Xaa-Xaa-Tyr-Xaa-Gln-|-(Ser or Gly) for the enzyme from tobacco etch virus. The natural substrate is the viral polyprotein, but other proteins and oligopeptides containing the appropriate consensus sequence are also cleaved
- EC 3.4.22.45: helper-component proteinase. Hydrolyzes a Gly-|-Gly bond at its own C-terminus, commonly in the sequence -Tyr-Xaa-Val-Gly-|-Gly, in the processing of the potyviral polyprotein
- EC 3.4.22.46: L-peptidase. Autocatalytically cleaves itself from the polyprotein of the foot-and-mouth disease virus by hydrolysis of a Lys-|-Gly bond, but then cleaves host cell initiation factor eIF-4G at bonds -Gly-|-Arg- and -Lys-|-Arg-
- EC 3.4.22.47: gingipain K. Endopeptidase with strict specificity for lysyl bonds
- EC 3.4.22.48: staphopain. Broad endopeptidase action on proteins including elastin, but rather limited hydrolysis of small-molecule substrates. Assays are conveniently made with hemoglobin, casein or Z-Phe-Arg-NHMec as substrate
- EC 3.4.22.49: separase. All bonds known to be hydrolyzed by this endopeptidase have arginine in P1 and an acidic residue in P4. P6 is often occupied by an acidic residue or by a hydroxy-amino-acid residue, the phosphorylation of which enhances cleavage
- EC 3.4.22.50: V-cath endopeptidase. Endopeptidase of broad specificity, hydrolyzing substrates of both cathepsin L and cathepsin B
- EC 3.4.22.51: cruzipain. Broad endopeptidase specificity similar to that of cathepsin L
- EC 3.4.22.52: calpain-1. Broad endopeptidase specificity
- EC 3.4.22.53: calpain-2. Broad endopeptidase specificity
- EC 3.4.22.54: calpain-3. Broad endopeptidase activity
- EC 3.4.22.55: caspase-2. Strict requirement for an Asp residue at P1, with 316-Asp being essential for proteolytic activity and has a preferred cleavage sequence of Val-Asp-Val-Ala-Asp-|-
- EC 3.4.22.56: caspase-3. Strict requirement for an Asp residue at positions P1 and P4. It has a preferred cleavage sequence of Asp-Xaa-Xaa-Asp-|- with a hydrophobic amino-acid residue at P2 and a hydrophilic amino-acid residue at P3, although Val or Ala are also accepted at this position
- EC 3.4.22.57: caspase-4. Strict requirement for Asp at the P1 position. It has a preferred cleavage sequence of Tyr-Val-Ala-Asp-|- but also cleaves at Asp-Glu-Val-Asp-|-
- EC 3.4.22.58: caspase-5. Strict requirement for Asp at the P1 position. It has a preferred cleavage sequence of Tyr-Val-Ala-Asp-|- but also cleaves at Asp-Glu-Val-Asp-|-
- EC 3.4.22.59: caspase-6. Strict requirement for Asp at position P1 and has a preferred cleavage sequence of Val-Glu-His-Asp-|-
- EC 3.4.22.60: caspase-7. Strict requirement for an Asp residue at position P1 and has a preferred cleavage sequence of Asp-Glu-Val-Asp-|-
- EC 3.4.22.61: caspase-8. Strict requirement for Asp at position P1 and has a preferred cleavage sequence of (Leu/Asp/Val)-Glu-Thr-Asp-|-(Gly/Ser/Ala)
- EC 3.4.22.62: caspase-9. Strict requirement for an Asp residue at position P1 and with a marked preference for His at position P2. It has a preferred cleavage sequence of Leu-Gly-His-Asp-|-Xaa
- EC 3.4.22.63: caspase-10. Strict requirement for Asp at position P1 and has a preferred cleavage sequence of Leu-Gln-Thr-Asp-|-Gly
- EC 3.4.22.64: caspase-11. Strict requirement for Asp at the P1 position and has a preferred cleavage sequence of (Ile/Leu/Val/Phe)-Gly-His-Asp-|-
- EC 3.4.22.65: peptidase 1 (mite). Broad endopeptidase specificity
- EC 3.4.22.66: calicivirin. Endopeptidase with a preference for cleavage when the P1 position is occupied by Glu-|-Xaa and the P1' position is occupied by Gly-|-Yaa
- EC 3.4.22.67: zingipain. Preferential cleavage of peptides with a proline residue at the P2 position
- EC 3.4.22.68: Ulp1 peptidase. Hydrolysis of the alpha-linked peptide bond in the sequence Gly-Gly-|-Ala-Thr-Tyr at the C-terminal end of the small ubiquitin-like modifier (SUMO) propeptide, Smt3, leading to the mature form of the protein. A second reaction involves the cleavage of an epsilon-linked peptide bond between the C-terminal glycine of the mature SUMO and the lysine epsilon-amino group of the target protein
- EC 3.4.22.69: SARS coronavirus main proteinase. TSAVLQ-|-SGFRK-NH2 and SGVTFQ-|-GKFKK the two peptides corresponding to the two self-cleavage sites of the SARS 3C-like proteinase are the two most reactive peptide substrates. The enzyme exhibits a strong preference for substrates containing Gln at P1 position and Leu at P2 position
- EC 3.4.22.70: sortase A. The enzyme catalyzes a cell wall sorting reaction in which a surface protein with a sorting signal containing a LPXTG motif is cleaved between the Thr and Gly residue. The resulting threonine carboxyl end of the protein is covalently attached to a pentaglycine cross-bridge of peptidoglycan
- EC 3.4.22.71: sortase B. The enzyme catalyzes a cell wall sorting reaction in which a surface protein with a sorting signal containing a NPXTN motif is cleaved between the Thr and Asn residue. The resulting threonine carboxyl end of the protein is covalently attached to a pentaglycine cross-bridge of peptidoglycan
